MNXR114638: D-erythritol-1-phosphate 2-oxidoreductase

Reaction: H(+) + D-erythrulose 1-phosphate + NADPH = D-erythritol 1-phosphate + NADP(+)
Mass and charge balanced.
Compounds:
- H(+) (MNXM1; mnx:PROTON), H, charge 1, SMILES [H+]
- D-erythrulose 1-phosphate (MNXM34978; chebi:131767), C4H7O7P, charge -2, SMILES O=C(COP(=O)([O-])[O-])[C@H](O)CO
- NADPH (MNXM738702; chebi:57783), C21H26N7O17P3, charge -4, SMILES NC(=O)C1=CN([C@@H]2O[C@H](COP(=O)([O-])OP(=O)([O-])OC[C@H]3O[C@@H](N4C=NC5=C4N=CN=C5N)[C@H](OP(=O)([O-])[O-])[C@@H]3O)[C@@H](O)[C@H]2O)C=CC1
- D-erythritol 1-phosphate (MNXM48428; chebi:131849), C4H9O7P, charge -2, SMILES O=P([O-])([O-])OC[C@H](O)[C@H](O)CO
- NADP(+) (MNXM5; chebi:58349), C21H25N7O17P3, charge -3, SMILES NC(=O)C1=CC=C[N+]([C@@H]2O[C@H](COP(=O)([O-])OP(=O)([O-])OC[C@H]3O[C@@H](N4C=NC5=C4N=CN=C5N)[C@H](OP(=O)([O-])[O-])[C@@H]3O)[C@@H](O)[C@H]2O)=C1
EC numbers: 1.1.1.402 (D-erythritol 1-phosphate dehydrogenase)

The same reaction in each source database:
- KEGG R11341 (D-erythritol-1-phosphate 2-oxidoreductase): D-Erythritol 1-phosphate + NADP+ <=> D-Erythrulose 1-phosphate + NADPH + H+
- MetaCyc RXN-17768: D-erythritol 1-phosphate + NADP+ => D-erythrulose 1-phosphate + NADPH + H+
- Rhea 49620: D-erythritol 1-phosphate + NADP(+) = D-erythrulose 1-phosphate + NADPH + H(+)
- ModelSEED rxn42315: NADP + (2R,3S)-4-(phosphonatooxy)butane-1,2,3-triol = NADPH + H+ + (3R)-3,4-dihydroxy-1-(phosphonatooxy)butan-2-one
- VMH ETHRTL1PDH: Nicotinamide adenine dinucleotide phosphate + D-Erythritol 1-phosphate => Nicotinamide adenine dinucleotide phosphate - reduced + h + D-Erythrulose 1-phosphate
